Methyl-coenzyme M reduction in Methanopyrus kandleri (strain AV19 / DSM 6324 / JCM 9639 / NBRC 100938)

Class: One-carbon metabolism

Sub-pathway: methane from methyl-coenzyme M
Step 1 of 1: Methyl-coenzyme M reductase I subunit alpha, gene mcrA (MK0655), UniProt Q49605, EC 2.8.4.1
  coenzyme B + methyl-coenzyme M => coenzyme M-coenzyme B heterodisulfide + methane [RHEA:12532]
  Cofactors: coenzyme F430
  Location: Cytoplasm
  Function: Component of the methyl-coenzyme M reductase (MCR) I that catalyzes the reductive cleavage of methyl-coenzyme M (CoM-S-CH3 or 2-(methylthio)ethanesulfonate) using coenzyme B (CoB or 7-mercaptoheptanoylthreonine phosphate) as reductant which results in the production of methane and the mixed heterodisulfide of CoB and CoM (CoM-S-S-CoB). This is the final step in methanogenesis.
  Evidence for the pathway: by similarity
